Curated chemical-gene interactions, Comparative Toxicogenomics Database (part 1 of 4)
Organism: Rattus norvegicus

The compound results in increased activity of protein:
- Ache (PMID 14713564)

The compound affects the activity of protein:
- Chrm2 (PMID 14713564)

The compound results in increased expression of protein:
- Gfap (PMID 11681848)

The compound results in decreased expression of protein:
- Map2 (PMID 11681848)

Interactions in context:
- [Permethrin co-treated with the compound] results in decreased methylation of ABCA1 gene (PMID 33148267)
- [Permethrin co-treated with the compound] results in increased methylation of ABCA16 gene (PMID 33148267)
- [Permethrin co-treated with the compound] results in increased methylation of ABCA6 gene (PMID 33148267)
- [Permethrin co-treated with the compound] results in decreased methylation of ABCB10 gene (PMID 33148267)
- [Permethrin co-treated with the compound] results in increased methylation of ABCB4 gene (PMID 33148267)
- [Permethrin co-treated with the compound] results in increased methylation of ABCB5 gene (PMID 33148267)
- [Permethrin co-treated with the compound] results in decreased methylation of ABCC4 gene (PMID 33148267)
- [Permethrin co-treated with the compound] results in increased methylation of ABL2 gene (PMID 33148267)
- [Permethrin co-treated with the compound] results in increased methylation of ABLIM2 gene (PMID 33148267)
- [Permethrin co-treated with the compound] results in increased methylation of ABLIM3 gene (PMID 33148267)
- [Permethrin co-treated with the compound] results in increased methylation of ACAP2 gene (PMID 33148267)
- [the compound co-treated with Permethrin] results in decreased activity of ACHE protein (PMID 11248143, 14713564)
- [the compound co-treated with Permethrin] results in increased activity of ACHE protein (PMID 14713564)
- [Pyridostigmine Bromide co-treated with the compound] results in decreased activity of ACHE protein (PMID 11248143)
- [Pyridostigmine Bromide co-treated with the compound] results in increased activity of ACHE protein (PMID 14751452)
- [Pyridostigmine Bromide co-treated with Permethrin co-treated with the compound] results in decreased activity of ACHE protein (PMID 11248143, 14751452)
- [Pyridostigmine Bromide co-treated with Permethrin co-treated with the compound] results in increased activity of ACHE protein (PMID 14751452)
- [Permethrin co-treated with the compound] results in decreased methylation of ACTR2 gene (PMID 33148267)
- [Permethrin co-treated with the compound] results in decreased methylation of ACVR1 gene (PMID 33148267)
- [Permethrin co-treated with the compound] results in decreased methylation of ADAM10 gene (PMID 33148267)
- [Permethrin co-treated with the compound] results in decreased methylation of ADAM12 gene (PMID 33148267)
- [Permethrin co-treated with the compound] results in decreased methylation of ADAM32 gene (PMID 33148267)
- [Permethrin co-treated with the compound] results in decreased methylation of ADAM3A gene (PMID 33148267)
- [Permethrin co-treated with the compound] results in decreased methylation of ADAM9 gene (PMID 33148267)
- [Permethrin co-treated with the compound] results in decreased methylation of ADAMTS17 gene (PMID 33148267)
- [Permethrin co-treated with the compound] results in increased methylation of ADAMTSL3 gene (PMID 33148267)
- [Permethrin co-treated with the compound] results in increased methylation of ADARB1 gene (PMID 33148267)
- [Permethrin co-treated with the compound] results in increased methylation of ADCY1 gene (PMID 33148267)
- [Permethrin co-treated with the compound] results in decreased methylation of ADGRA3 gene (PMID 33148267)
- [Permethrin co-treated with the compound] results in decreased methylation of ADGRB2 gene (PMID 33148267)
- [Permethrin co-treated with the compound] results in increased methylation of ADGRB3 gene (PMID 33148267)
- [Permethrin co-treated with the compound] results in decreased methylation of ADGRD1 gene (PMID 33148267)
- [Permethrin co-treated with the compound] results in decreased methylation of ADGRF5 gene (PMID 33148267)
- [Permethrin co-treated with the compound] results in increased methylation of ADGRL3 gene (PMID 33148267)
- [Permethrin co-treated with the compound] results in decreased methylation of ADK gene (PMID 33148267)
- [Permethrin co-treated with the compound] results in decreased methylation of ADPGK gene (PMID 33148267)
- [Permethrin co-treated with the compound] results in decreased methylation of AFF1 gene (PMID 33148267)
- [Permethrin co-treated with the compound] results in increased methylation of AFF3 gene (PMID 33148267)
- [Permethrin co-treated with the compound] results in decreased methylation of AGGF1 gene (PMID 33148267)
- [Permethrin co-treated with the compound] results in decreased methylation of AGO2 gene (PMID 33148267)
- [Permethrin co-treated with the compound] results in decreased methylation of AGTR1B gene (PMID 33148267)
- [Permethrin co-treated with the compound] results in decreased methylation of AHCYL2 gene (PMID 33148267)
- [Permethrin co-treated with the compound] results in decreased methylation of AIG1 gene (PMID 33148267)
- [Permethrin co-treated with the compound] results in increased methylation of AK8 gene (PMID 33148267)
- [Permethrin co-treated with the compound] results in decreased methylation of AK9 gene (PMID 33148267)
- [Permethrin co-treated with the compound] results in decreased methylation of AKAP6 gene (PMID 33148267)
- [Permethrin co-treated with the compound] results in decreased methylation of AKAP9 gene (PMID 33148267)
- [Permethrin co-treated with the compound] results in decreased methylation of AKT2 gene (PMID 33148267)
- [Permethrin co-treated with the compound] results in decreased methylation of ALDH2 gene (PMID 33148267)
- [Pyridostigmine Bromide co-treated with the compound co-treated with Permethrin] results in increased expression of ALS2 mRNA (PMID 28659758)
- [Permethrin co-treated with the compound] results in decreased methylation of AMFR gene (PMID 33148267)
- [Permethrin co-treated with the compound] results in increased methylation of ANGPT1 gene (PMID 33148267)
- [Permethrin co-treated with the compound] results in decreased methylation of ANK2 gene (PMID 33148267)
- [Permethrin co-treated with the compound] results in decreased methylation of ANKRD12 gene (PMID 33148267)
- [Permethrin co-treated with the compound] results in decreased methylation of ANKRD13A gene (PMID 33148267)
- [Permethrin co-treated with the compound] results in increased methylation of ANKS1B gene (PMID 33148267)
- [Permethrin co-treated with the compound] results in increased methylation of ANLN gene (PMID 33148267)
- [Permethrin co-treated with the compound] results in decreased methylation of ANO10 gene (PMID 33148267)
- [Permethrin co-treated with the compound] results in increased methylation of ANXA11 gene (PMID 33148267)
- [Permethrin co-treated with the compound] results in decreased methylation of ANXA13 gene (PMID 33148267)
- [Permethrin co-treated with the compound] results in decreased methylation of AOPEP gene (PMID 33148267)
- [Permethrin co-treated with the compound] results in decreased methylation of AP1S3 gene (PMID 33148267)
- [Pyridostigmine Bromide co-treated with the compound co-treated with Permethrin] results in increased expression of APC mRNA (PMID 28659758)
- [Permethrin co-treated with the compound] results in increased methylation of APCDD1L gene (PMID 33148267)
- [Pyridostigmine Bromide co-treated with the compound co-treated with Permethrin] results in increased expression of APOE mRNA (PMID 28659758)
- [Permethrin co-treated with the compound] affects the methylation of APOH gene (PMID 33148267)
- [Permethrin co-treated with the compound] results in decreased methylation of APP gene (PMID 33148267)
- [Permethrin co-treated with the compound] results in increased methylation of ARCN1 gene (PMID 33148267)
- [Permethrin co-treated with the compound] results in decreased methylation of ARHGAP21 gene (PMID 33148267)
- [Permethrin co-treated with the compound] results in decreased methylation of ARHGAP23 gene (PMID 33148267)
- [Permethrin co-treated with the compound] results in decreased methylation of ARHGAP26 gene (PMID 33148267)
- [Permethrin co-treated with the compound] results in decreased methylation of ARHGEF11 gene (PMID 33148267)
- [Permethrin co-treated with the compound] results in decreased methylation of ARHGEF12 gene (PMID 33148267)
- [Permethrin co-treated with the compound] results in decreased methylation of ARHGEF16 gene (PMID 33148267)
- [Permethrin co-treated with the compound] results in decreased methylation of ARL15 gene (PMID 33148267)
- [Permethrin co-treated with the compound] results in decreased methylation of ARPC2 gene (PMID 33148267)
- [Permethrin co-treated with the compound] results in increased methylation of ARSB gene (PMID 33148267)
- [Permethrin co-treated with the compound] results in increased methylation of ART2B gene (PMID 33148267)
- [Permethrin co-treated with the compound] results in decreased methylation of ASB4 gene (PMID 33148267)
- [Permethrin co-treated with the compound] results in decreased methylation of ASCL2 gene (PMID 33148267)
- [Permethrin co-treated with the compound] results in increased methylation of ATAD2 gene (PMID 33148267)
- [Permethrin co-treated with the compound] results in decreased methylation of ATG10 gene (PMID 33148267)
- [Permethrin co-treated with the compound] results in increased methylation of ATG7 gene (PMID 33148267)
- [Permethrin co-treated with the compound] results in increased methylation of ATP10B gene (PMID 33148267)
- [Permethrin co-treated with the compound] results in decreased methylation of ATP11C gene (PMID 33148267)
- [Permethrin co-treated with the compound] results in decreased methylation of ATP23 gene (PMID 33148267)
- [Pyridostigmine Bromide co-treated with the compound co-treated with Permethrin] results in increased expression of ATP5F1A mRNA (PMID 28659758)
- [Pyridostigmine Bromide co-treated with the compound co-treated with Permethrin] results in increased expression of ATP5F1B mRNA (PMID 28659758)
- [Pyridostigmine Bromide co-treated with the compound co-treated with Permethrin] results in increased expression of ATP6AP1 mRNA (PMID 28659758)
- [Permethrin co-treated with the compound] results in decreased methylation of ATP6V0A2 gene (PMID 33148267)
- [Pyridostigmine Bromide co-treated with the compound co-treated with Permethrin] results in increased expression of ATP6V0A2 mRNA (PMID 28659758)
- [Permethrin co-treated with the compound] results in increased methylation of ATP6V1E2 gene (PMID 33148267)
- [Permethrin co-treated with the compound] affects the methylation of ATXN1 gene (PMID 33148267)
- [Permethrin co-treated with the compound] results in decreased methylation of AUH gene (PMID 33148267)
- [Permethrin co-treated with the compound] results in decreased methylation of AUTS2 gene (PMID 33148267)
- [Permethrin co-treated with the compound] results in decreased methylation of AXL gene (PMID 33148267)
- [Permethrin co-treated with the compound] results in decreased methylation of BABAM2 gene (PMID 33148267)
- [Pyridostigmine Bromide co-treated with the compound co-treated with Permethrin] results in increased expression of BAX protein (PMID 12587291)
- [Permethrin co-treated with the compound] results in increased methylation of BAZ1A gene (PMID 33148267)
- [Pyridostigmine Bromide co-treated with the compound] results in increased activity of BCHE protein (PMID 14751452)
- [Permethrin co-treated with the compound] results in increased methylation of BCL2 gene (PMID 33148267)
- [Pyridostigmine Bromide co-treated with the compound co-treated with Permethrin] results in increased expression of BCL6 mRNA (PMID 28659758)
- [Permethrin co-treated with the compound] results in increased methylation of BET1 gene (PMID 33148267)
- [Permethrin co-treated with the compound] results in increased methylation of BHLHE23 gene (PMID 33148267)
- [Permethrin co-treated with the compound] results in decreased methylation of BICC1 gene (PMID 33148267)
- [Permethrin co-treated with the compound] results in increased methylation of BID gene (PMID 33148267)
- [Permethrin co-treated with the compound] results in decreased methylation of BIK gene (PMID 33148267)
- [Permethrin co-treated with the compound] results in decreased methylation of BLOC1S4 gene (PMID 33148267)
- [Permethrin co-treated with the compound] results in decreased methylation of BLVRA gene (PMID 33148267)
- [Permethrin co-treated with the compound] results in decreased methylation of BPHL gene (PMID 33148267)
- [Permethrin co-treated with the compound] results in increased methylation of BRINP3 gene (PMID 33148267)
- [Permethrin co-treated with the compound] results in decreased methylation of BRPF3 gene (PMID 33148267)
- [Permethrin co-treated with the compound] results in decreased methylation of BTBD9 gene (PMID 33148267)
- [Permethrin co-treated with the compound] results in increased methylation of BTG2 gene (PMID 33148267)
- [Permethrin co-treated with the compound] results in decreased methylation of BTN2A2 gene (PMID 33148267)
- [Permethrin co-treated with the compound] results in decreased methylation of C10H5ORF47 gene (PMID 33148267)
- [Permethrin co-treated with the compound] results in decreased methylation of C11H21ORF91 gene (PMID 33148267)
- [Permethrin co-treated with the compound] results in increased methylation of C2CD2 gene (PMID 33148267)
- [Permethrin co-treated with the compound] results in decreased methylation of C8A gene (PMID 33148267)
- [Permethrin co-treated with the compound] results in decreased methylation of CA12 gene (PMID 33148267)
- [Permethrin co-treated with the compound] results in increased methylation of CAB39L gene (PMID 33148267)
- [Permethrin co-treated with the compound] affects the methylation of CABCOCO1 gene (PMID 33148267)
- [Permethrin co-treated with the compound] results in decreased methylation of CABIN1 gene (PMID 33148267)
- [Permethrin co-treated with the compound] results in decreased methylation of CABLES1 gene (PMID 33148267)
- [Permethrin co-treated with the compound] affects the methylation of CACNA1A gene (PMID 33148267)
- [Permethrin co-treated with the compound] results in increased methylation of CACNA1E gene (PMID 33148267)
- [Permethrin co-treated with the compound] results in decreased methylation of CACNA1G gene (PMID 33148267)
- [Permethrin co-treated with the compound] results in increased methylation of CACNA2D2 gene (PMID 33148267)
- [Permethrin co-treated with the compound] results in increased methylation of CACNA2D3 gene (PMID 33148267)
- [Permethrin co-treated with the compound] results in increased methylation of CACNG2 gene (PMID 33148267)
- [Permethrin co-treated with the compound] results in decreased methylation of CACYBP gene (PMID 33148267)
- [Permethrin co-treated with the compound] results in increased methylation of CADPS gene (PMID 33148267)
- [Permethrin co-treated with the compound] results in decreased methylation of CADPS2 gene (PMID 33148267)
- [Permethrin co-treated with the compound] results in increased methylation of CALN1 gene (PMID 33148267)
- [Permethrin co-treated with the compound] results in decreased methylation of CAMK1D gene (PMID 33148267)
- [Permethrin co-treated with the compound] results in decreased methylation of CAMKMT gene (PMID 33148267)
- [Permethrin co-treated with the compound] results in decreased methylation of CAMTA1 gene (PMID 33148267)
- [Permethrin co-treated with the compound] affects the methylation of CAPN9 gene (PMID 33148267)
- [Permethrin co-treated with the compound] results in decreased methylation of CAR10 gene (PMID 33148267)
- [Permethrin co-treated with the compound] results in increased methylation of CASQ2 gene (PMID 33148267)
- [Permethrin co-treated with the compound] results in increased methylation of CASTOR2 gene (PMID 33148267)
- [Pyridostigmine Bromide co-treated with the compound co-treated with Permethrin] results in increased expression of CAT mRNA (PMID 28659758)
- [Permethrin co-treated with the compound] results in increased methylation of CAV2 gene (PMID 33148267)
- [Permethrin co-treated with the compound] results in increased methylation of CBLN4 gene (PMID 33148267)
- [Permethrin co-treated with the compound] results in decreased methylation of CCDC186 gene (PMID 33148267)
- [Permethrin co-treated with the compound] results in increased methylation of CCDC190 gene (PMID 33148267)
- [Permethrin co-treated with the compound] results in increased methylation of CCDC81 gene (PMID 33148267)
- [Permethrin co-treated with the compound] results in increased methylation of CCL22 gene (PMID 33148267)
- [Pyridostigmine Bromide co-treated with the compound co-treated with Permethrin] results in increased expression of and results in increased secretion of CCL3 protein (PMID 28659758)
- [Pyridostigmine Bromide co-treated with the compound co-treated with Permethrin] results in increased expression of CCS mRNA (PMID 28659758)
- [Permethrin co-treated with the compound] results in decreased methylation of CCSER2 gene (PMID 33148267)
- [Permethrin co-treated with the compound] results in increased methylation of CD109 gene (PMID 33148267)
- [Permethrin co-treated with the compound] results in increased methylation of CD200R1 gene (PMID 33148267)
- [Permethrin co-treated with the compound] results in increased methylation of CD276 gene (PMID 33148267)
- [Permethrin co-treated with the compound] results in increased methylation of CD300C2L1 gene (PMID 33148267)
- [Permethrin co-treated with the compound] results in decreased methylation of CD300E gene (PMID 33148267)
- [Permethrin co-treated with the compound] results in increased methylation of CDC42EP4 gene (PMID 33148267)
- [Permethrin co-treated with the compound] affects the methylation of CDH13 gene (PMID 33148267)
- [Permethrin co-treated with the compound] results in decreased methylation of CDH2 gene (PMID 33148267)
- [Permethrin co-treated with the compound] results in increased methylation of CDH4 gene (PMID 33148267)
- [Permethrin co-treated with the compound] results in increased methylation of CDH6 gene (PMID 33148267)
- [Permethrin co-treated with the compound] results in decreased methylation of CDK11B gene (PMID 33148267)
- [Permethrin co-treated with the compound] results in increased methylation of CDK14 gene (PMID 33148267)
- [Permethrin co-treated with the compound] results in decreased methylation of CDK5RAP1 gene (PMID 33148267)
- [Permethrin co-treated with the compound] results in increased methylation of CDKAL1 gene (PMID 33148267)
- [Permethrin co-treated with the compound] results in increased methylation of CDYL gene (PMID 33148267)
- [Permethrin co-treated with the compound] results in increased methylation of CENPE gene (PMID 33148267)
- [Permethrin co-treated with the compound] results in decreased methylation of CENPN gene (PMID 33148267)
- [Permethrin co-treated with the compound] results in decreased methylation of CEP135 gene (PMID 33148267)
- [Permethrin co-treated with the compound] results in increased methylation of CEP55 gene (PMID 33148267)
- [Permethrin co-treated with the compound] results in decreased methylation of CERK gene (PMID 33148267)
- [Permethrin co-treated with the compound] results in decreased methylation of CERS6 gene (PMID 33148267)
- [Permethrin co-treated with the compound] results in decreased methylation of CERT1 gene (PMID 33148267)
- [Permethrin co-treated with the compound] results in decreased methylation of CFAP251 gene (PMID 33148267)
- [Permethrin co-treated with the compound] results in decreased methylation of CFAP418 gene (PMID 33148267)
- [Permethrin co-treated with the compound] results in decreased methylation of CFAP43 gene (PMID 33148267)
- [Permethrin co-treated with the compound] results in decreased methylation of CFAP57 gene (PMID 33148267)
- [Permethrin co-treated with the compound] results in increased methylation of CFAP58 gene (PMID 33148267)
- [Permethrin co-treated with the compound] results in decreased methylation of CFAP77 gene (PMID 33148267)
- [Permethrin co-treated with the compound] results in decreased methylation of CGGBP1 gene (PMID 33148267)
- [Pyridostigmine Bromide co-treated with Permethrin co-treated with the compound] results in increased activity of CHAT protein (PMID 11248143)
- [Permethrin co-treated with the compound] affects the methylation of CHD7 gene (PMID 33148267)
- [Permethrin co-treated with the compound] results in increased methylation of CHMP4C gene (PMID 33148267)
- [Permethrin co-treated with the compound] results in decreased methylation of CHN2 gene (PMID 33148267)
- the compound promotes the reaction [AFDX 384 binds to CHRM2 protein] (PMID 11248143)
- [Pyridostigmine Bromide co-treated with Permethrin co-treated with the compound] promotes the reaction [AFDX 384 binds to CHRM2 protein] (PMID 14751452)
- [Permethrin co-treated with the compound] results in decreased methylation of CHST10 gene (PMID 33148267)
- [Permethrin co-treated with the compound] results in decreased methylation of CHST11 gene (PMID 33148267)
- [Permethrin co-treated with the compound] results in decreased methylation of CIB4 gene (PMID 33148267)
- [Permethrin co-treated with the compound] results in increased methylation of CIDEA gene (PMID 33148267)
- [Permethrin co-treated with the compound] results in decreased methylation of CINP gene (PMID 33148267)
- [Permethrin co-treated with the compound] results in decreased methylation of CIT gene (PMID 33148267)
- [Permethrin co-treated with the compound] results in increased methylation of CKAP5 gene (PMID 33148267)
- [Permethrin co-treated with the compound] results in increased methylation of CLDN10 gene (PMID 33148267)
- [Permethrin co-treated with the compound] results in increased methylation of CLDN2 gene (PMID 33148267)
- [Permethrin co-treated with the compound] results in decreased methylation of CLIC2 gene (PMID 33148267)
- [Permethrin co-treated with the compound] results in increased methylation of CLIC5 gene (PMID 33148267)
- [Permethrin co-treated with the compound] results in decreased methylation of CLINT1 gene (PMID 33148267)
- [Permethrin co-treated with the compound] results in decreased methylation of CLMP gene (PMID 33148267)
- [Permethrin co-treated with the compound] results in decreased methylation of CLSPN gene (PMID 33148267)
- [Permethrin co-treated with the compound] results in increased methylation of CLVS1 gene (PMID 33148267)
- [Permethrin co-treated with the compound] results in decreased methylation of CMIP gene (PMID 33148267)
- [Permethrin co-treated with the compound] results in decreased methylation of CMYA5 gene (PMID 33148267)
- [Permethrin co-treated with the compound] results in decreased methylation of CNIH3 gene (PMID 33148267)
- [Permethrin co-treated with the compound] results in decreased methylation of CNPY1 gene (PMID 33148267)
- [Permethrin co-treated with the compound] results in increased methylation of CNTN5 gene (PMID 33148267)
- [Permethrin co-treated with the compound] results in increased methylation of COBLL1 gene (PMID 33148267)
- [Permethrin co-treated with the compound] results in increased methylation of COL12A1 gene (PMID 33148267)
- [Permethrin co-treated with the compound] results in increased methylation of COL18A1 gene (PMID 33148267)
- [Permethrin co-treated with the compound] results in decreased methylation of COL24A1 gene (PMID 33148267)
- [Permethrin co-treated with the compound] results in increased methylation of COL4A2 gene (PMID 33148267)
- [Permethrin co-treated with the compound] results in decreased methylation of COL5A1 gene (PMID 33148267)
- [Permethrin co-treated with the compound] results in increased methylation of COL6A5 gene (PMID 33148267)
- [Permethrin co-treated with the compound] results in decreased methylation of COPB1 gene (PMID 33148267)
- [Pyridostigmine Bromide co-treated with the compound co-treated with Permethrin] results in increased expression of COX5B mRNA (PMID 28659758)
- [Pyridostigmine Bromide co-treated with the compound co-treated with Permethrin] results in increased expression of COX6A1 mRNA (PMID 28659758)
- [Pyridostigmine Bromide co-treated with the compound co-treated with Permethrin] results in increased expression of COX7A2L mRNA (PMID 28659758)
- [Permethrin co-treated with the compound] results in decreased methylation of COX7B2 gene (PMID 33148267)
- [Permethrin co-treated with the compound] results in decreased methylation of CPA4 gene (PMID 33148267)
- [Permethrin co-treated with the compound] results in increased methylation of CPNE4 gene (PMID 33148267)
- [Permethrin co-treated with the compound] results in decreased methylation of CRHR1 gene (PMID 33148267)
- [Permethrin co-treated with the compound] results in decreased methylation of CRIM1 gene (PMID 33148267)
- [Permethrin co-treated with the compound] results in decreased methylation of CROCC gene (PMID 33148267)
- [Permethrin co-treated with the compound] results in increased methylation of CRPPA gene (PMID 33148267)
- [Permethrin co-treated with the compound] results in decreased methylation of CRYL1 gene (PMID 33148267)
- [Permethrin co-treated with the compound] results in decreased methylation of CSAD gene (PMID 33148267)
- [Pyridostigmine Bromide co-treated with the compound co-treated with Permethrin] results in increased expression of CSF2 mRNA (PMID 28659758)
- [Permethrin co-treated with the compound] results in decreased methylation of CSMD2 gene (PMID 33148267)
- [Permethrin co-treated with the compound] results in decreased methylation of CSPG4 gene (PMID 33148267)
- [Permethrin co-treated with the compound] results in decreased methylation of CSPP1 gene (PMID 33148267)
- [Permethrin co-treated with the compound] results in increased methylation of CTNND2 gene (PMID 33148267)
- [Pyridostigmine Bromide co-treated with the compound co-treated with Permethrin] results in increased expression of CTSB mRNA (PMID 28659758)
- [Permethrin co-treated with the compound] results in decreased methylation of CUBN gene (PMID 33148267)
- [Pyridostigmine Bromide co-treated with the compound co-treated with Permethrin] results in increased expression of and results in increased secretion of CXCL10 protein (PMID 28659758)
- [Pyridostigmine Bromide co-treated with the compound co-treated with Permethrin] results in increased expression of CYC1 mRNA (PMID 28659758)
- [Permethrin co-treated with the compound] results in decreased methylation of CYFIP2 gene (PMID 33148267)
- [Pyridostigmine Bromide co-treated with the compound co-treated with Permethrin] results in increased expression of CYGB mRNA (PMID 28659758)
- [Permethrin co-treated with the compound] results in increased methylation of CYP2B1 gene (PMID 33148267)
- [Permethrin co-treated with the compound] results in increased methylation of CYP2C12 gene (PMID 33148267)
- [Permethrin co-treated with the compound] results in increased methylation of CYP2C6 gene (PMID 33148267)
- [Permethrin co-treated with the compound] results in decreased methylation of CYP2J10 gene (PMID 33148267)
- [Permethrin co-treated with the compound] results in increased methylation of CYP39A1 gene (PMID 33148267)
- [Permethrin co-treated with the compound] results in increased methylation of CYP51 gene (PMID 33148267)
- [Permethrin co-treated with the compound] results in decreased methylation of CYTH1 gene (PMID 33148267)
- [Permethrin co-treated with the compound] results in decreased methylation of CYTH4 gene (PMID 33148267)
- [Permethrin co-treated with the compound] results in decreased methylation of DAGLB gene (PMID 33148267)
- [Permethrin co-treated with the compound] results in decreased methylation of DCK gene (PMID 33148267)
- [Permethrin co-treated with the compound] results in decreased methylation of DCP1A gene (PMID 33148267)
- [Permethrin co-treated with the compound] results in decreased methylation of DCUN1D4 gene (PMID 33148267)
- [Permethrin co-treated with the compound] results in decreased methylation of DDX59 gene (PMID 33148267)
- [Permethrin co-treated with the compound] results in increased methylation of DEGS1L2 gene (PMID 33148267)
- [Permethrin co-treated with the compound] results in decreased methylation of DENND1A gene (PMID 33148267)
- [Permethrin co-treated with the compound] results in increased methylation of DENND2B gene (PMID 33148267)
- [Pyridostigmine Bromide co-treated with the compound co-treated with Permethrin] results in increased expression of DHCR24 mRNA (PMID 28659758)
- [Permethrin co-treated with the compound] results in decreased methylation of DHRS7L1 gene (PMID 33148267)
- [Permethrin co-treated with the compound] results in decreased methylation of DHX57 gene (PMID 33148267)
- [Permethrin co-treated with the compound] results in decreased methylation of DIP2B gene (PMID 33148267)
- [Permethrin co-treated with the compound] results in decreased methylation of DIPK1C gene (PMID 33148267)
- [Permethrin co-treated with the compound] results in decreased methylation of DISC1 gene (PMID 33148267)

Compound: DEET (MeSH D003671)
